Organism: Homo sapiens
Source: PhosphoSitePlus kinase-substrate dataset
Notation: residue and position, then seven residues on each side, with modifiable residues in lower case

Substrates (3):
- CFL1 (cofilin 1): S3 _____MAsGVAVsDG (in vivo and in vitro)
- G3BP1 (G3BP stress granule assembly factor 1): S149 VtEPQEEsEEEVEEP (in vivo)
- DSTN (destrin, actin depolymerizing factor): S3 _____MAsGVQVADE (in vitro)

Kinase: LIMK2 (LIM domain kinase 2)
